Proposed signal transduction cascade of PAR-1, PAR-2 and PAR-3 in Adult HCAECs
Featured Article: Differential regulation of endothelial nitric oxide synthase phosphorylation by protease-activated receptors in adult human endothelial cells. Lakeisha C Tillery, et al. Exp Biol Med (Maywood). 2016 Mar;241(6):569-580. PMC4950326, F8

Proposed signal transduction cascade of PAR-1, PAR-2 and PAR-3 in Adult HCAECs. In adult HCAECs, PAR-1 and PAR-2 couple to both Gq and G12/13 to regulate the signaling pathways that phosphorylate eNOS and cause NO production. A Ca2+-dependent-mediated mechanism, which is coupled to Gq, leads to the phosphorylation of eNOS-Ser-1177 and causes an increase in NO production. A ROCK-dependent pathway, which is coupled to G12/13, leads to eNOS-Thr-495 phosphorylation and a decrease in NO production. PAR-3 activation is coupled to G12/13 and the ROCK signaling pathway, which leads to a suppression of NO production via phosphorylation of eNOS-Thr-495. (A color version of this figure is available in the online journal.)
